Glycine biosynthesis in Bacillus cereus (strain AH820)

Class: Amino-acid biosynthesis

Sub-pathway: glycine from L-serine
Step 1 of 1: Serine hydroxymethyltransferase, gene glyA (BCAH820_5407), UniProt B7JGP1, EC 2.1.2.1
  (6R)-5,10-methylene-5,6,7,8-tetrahydrofolate + glycine + H2O = (6S)-5,6,7,8-tetrahydrofolate + L-serine [RHEA:15481]
  Cofactors: pyridoxal 5'-phosphate
  Location: Cytoplasm
  Evidence for the pathway: by sequence model
